UMP biosynthesis via de novo pathway in Bacillus cytotoxicus (strain DSM 22905 / CIP 110041 / 391-98 / NVH 391-98)

Class: Pyrimidine metabolism

Sub-pathway: (S)-dihydroorotate from bicarbonate
Step 1 of 3: Carbamoyl phosphate synthase large chain, gene carB (Bcer98_2535), UniProt A7GRL1, EC 6.3.4.16, 6.3.5.5
  hydrogencarbonate + L-glutamine + 2 ATP + H2O = carbamoyl phosphate + L-glutamate + 2 ADP + phosphate + 2 H(+) [RHEA:18633]
  hydrogencarbonate + NH4(+) + 2 ATP = carbamoyl phosphate + 2 ADP + phosphate + 2 H(+) [RHEA:18029]
  Cofactors: Mg(2+), Mn(2+)
  Evidence for the pathway: by sequence model
Step 2 of 3: Aspartate carbamoyltransferase catalytic subunit, gene pyrB (Bcer98_2538), UniProt A7GRL4, EC 2.1.3.2
  carbamoyl phosphate + L-aspartate = N-carbamoyl-L-aspartate + phosphate + H(+) [RHEA:20013]
  Evidence for the pathway: by sequence model
Step 3 of 3: Dihydroorotase, gene pyrC (Bcer98_2537), UniProt A7GRL3, EC 3.5.2.3
  (S)-dihydroorotate + H2O = N-carbamoyl-L-aspartate + H(+) [RHEA:24296]
  Cofactors: Zn(2+)
  Evidence for the pathway: by sequence model

Sub-pathway: orotate from (S)-dihydroorotate (NAD(+) route)
Step 1 of 1: Dihydroorotate dehydrogenase B (NAD(+)), catalytic subunit, gene pyrD (Bcer98_2533), UniProt A7GRK9, EC 1.3.1.14
  (S)-dihydroorotate + NAD(+) = orotate + NADH + H(+) [RHEA:13513]
  Cofactors: FMN
  Location: Cytoplasm
  Function: Catalyzes the conversion of dihydroorotate to orotate with NAD(+) as electron acceptor.
Step 1 of 1: Dihydroorotate dehydrogenase B (NAD(+)), electron transfer subunit, gene pyrK (Bcer98_2534), UniProt A7GRL0
  Cofactors: [2Fe-2S] cluster, FAD
  Function: Responsible for channeling the electrons from the oxidation of dihydroorotate from the FMN redox center in the PyrD type B subunit to the ultimate electron acceptor NAD(+).
  Evidence for the pathway: by sequence model

Sub-pathway: UMP from orotate
Step 1 of 2: Orotate phosphoribosyltransferase, gene pyrE (Bcer98_2531), UniProt A7GRK7, EC 2.4.2.10
  orotidine 5'-phosphate + diphosphate = orotate + 5-phospho-alpha-D-ribose 1-diphosphate [RHEA:10380]
  Cofactors: Mg(2+)
  Evidence for the pathway: by sequence model
Step 2 of 2: Orotidine 5'-phosphate decarboxylase, gene pyrF (Bcer98_2532), UniProt A7GRK8, EC 4.1.1.23
  orotidine 5'-phosphate + H(+) = UMP + CO2 [RHEA:11596]
  Function: Catalyzes the decarboxylation of orotidine 5'-monophosphate (OMP) to uridine 5'-monophosphate (UMP).
  Evidence for the pathway: by sequence model
